# (Gal)1 (LAra)1
KEGG glycan G12550

## Properties
  Mass: 312.3
  Composition: (Gal)1 (LAra)1

## Comment
  Same as: C07285

## Cross-references
  CCSD
  GlyTouCan: G20569LL
  JCGGDB: JCGG-STR016065
